Exoc6b: innate immunity interactions
Curated in InnateDB. Organism: Mus musculus.

- Exoc6b interacts with Tal1 (physical association; Exoc6b dna). chromatin immunoprecipitation assay, hematopoietic progenitor cell, hematopoietic cell line, PMID 19346495